CDP-diacylglycerol biosynthesis III

Organisms with evidence: Pseudomonas aeruginosa, Staphylococcus aureus, Streptococcus pneumoniae, Streptococcus pneumoniae R6
Source: MetaCyc

Identifier: PWY-5981
Pathway class: CDP-diacylglycerol Biosynthesis
Part of: superpathway of cardiolipin biosynthesis (bacteria)
Expected taxonomic range: Bacteria
Key reactions: acyl phosphate:glycerol-3-phosphate acyltransferase
References: PMID 16949372

Summary:
General Background

Phospholipids are important membrane components. Most of the phospholipids belong to the category of phosphoglycerides. The simplest phosphoglycerides, which are known as phosphatidates, are composed of a glycerol molecule attached to two fatty acids and one phosphate group. The carboxyl group of each fatty acid is esterified to the hydroxyl groups on carbon-1 and carbon-2 of the glycerol molecule, while the phosphate group is attached to carbon-3 by an ester link. Phosphatidates are precursors for many phosphoglycerides found in animals, plants and yeast, including a phosphatidylinositol, an L-1-phosphatidylserine, an L-1-phosphatidyl-ethanolamine, and a cardiolipin.

As part of the synthesis of phosphoglycerides, either the phosphatidate or the modifying compound need to be activated by CTP. In some cases, the modifying compound is activated, as in the case of choline and ethanolamine, which form CDP-choline and CDP-ethanolamine, respectively. However, in the case of other compounds, such as L-serine and myo-inositol, the phosphatidate is activated first, forming a CDP-diacylglycerol, which then reacts with the modifying compound to form the phosphoglyceride.

About This Pathway

In this pathway, which is the most common pathway in bacteria, the intermediate a 1-acyl-sn-glycerol 3-phosphate is produced via an acyl phosphate by two enzymes encoded by plsX and plsY [PMID 16949372]. PlsX is a soluble protein that catalyzes the formation of an acyl phosphate from an acyl-[acyl-carrier protein]. This activated fatty acid is then used by the membrane-bound PlsY acyltransferase to acylate the 1-position of sn-glycerol 3-phosphate. The second acyltransferase, PlsC, is universally expressed in bacteria and completes the synthesis of a 1,2-diacyl-sn-glycerol 3-phosphate by transferring an acyl chain from acyl-ACP or acyl-CoA to the 2-position of a 1-acyl-sn-glycerol 3-phosphate.

Alternative routes for synthesizing a CDP-diacylglycerol are described in CDP-diacylglycerol biosynthesis I and CDP-diacylglycerol biosynthesis II. More information can be found in phospholipid biosynthesis II.

Reactions in order:
1. an acyl-[acyl-carrier protein] + phosphate <=> an acyl phosphate + a soluble [acyl-carrier protein] (EC 2.3.1.274; RXN-9590)
   enzyme: phosphate acyltransferase [Streptococcus pneumoniae], encoded by plsX (spr0037); activated by Mg2+ (allosteric)
2. glycerone phosphate + NAD(P)H + H+ => sn-glycerol 3-phosphate + NAD(P)+ (EC 1.1.1.94; GLYC3PDEHYDROGBIOSYN-RXN)
   enzyme: glycerol-3-phosphate dehydrogenase [Clostridium acetobutylicum], encoded by gpsA (CA_C1712)
   enzyme: glycerol-3-phosphate dehydrogenase [Escherichia coli], encoded by gpsA (b3608); inhibited by sn-glycerol 3-phosphate (competitive), palmitoyl-CoA (noncompetitive), a long-chain fatty acyl-CoA; located in cytosol
   enzyme: glycerol-3-phosphate dehydrogenase [Synechocystis sp. PCC 6803], encoded by gpsA (slr1755)
3. an acyl phosphate + sn-glycerol 3-phosphate => a 1-acyl-sn-glycerol 3-phosphate + phosphate (EC 2.3.1.275; RXN-9591)
   enzyme: acyl phosphate:glycerol-3-phosphate acyltransferase [Streptococcus pneumoniae], encoded by plsY (spr0755); located in plasma membrane (sensu Gram-positive Bacteria)
   follows step 1
4. an acyl-[acyl-carrier protein] + a 1-acyl-sn-glycerol 3-phosphate => a 1,2-diacyl-sn-glycerol 3-phosphate + a soluble [acyl-carrier protein] (EC 2.3.1.51; 1-ACYLGLYCEROL-3-P-ACYLTRANSFER-RXN)
   enzyme: acyl-[acp]:1-acyl-sn-glycerol-3-phosphate 2-O-acyltransferase [Escherichia coli], encoded by plsC (b3018); located in inner membrane (sensu Gram-negative Bacteria)
   enzyme: lysophosphatidate acyltransferase [Arabidopsis thaliana], encoded by ATS2 (At4g30580)
   enzyme: 1-acyl-sn-gylcerol-3-phosphate acyl transferase [Saccharomyces cerevisiae], encoded by SLC1 (YDL052C)
   enzyme: 1-acylglycerol-3-phosphate acyltransferase [Streptococcus pneumoniae], encoded by plsC (spr1465)
5. CTP + a 1,2-diacyl-sn-glycerol 3-phosphate + H+ => a CDP-diacylglycerol + diphosphate (EC 2.7.7.41; CDPDIGLYSYN-RXN)
   enzyme: phosphatidate cytidylyltransferase [Arabidopsis thaliana], encoded by VTE5 (At5g04490); located in chloroplast membrane
   enzyme: phosphatidate cytidylyltransferase, gene not recorded (protein phosphatidate cytidylyltransferase 1)
   enzyme: CTP:phosphatidate cytidyltransferase [Escherichia coli], encoded by cdsA (b0175); located in inner membrane (sensu Gram-negative Bacteria)
   enzyme: CDP-diacylglycerol synthase [Arabidopsis thaliana], encoded by AT1G62430 (At1g62430); located in membrane
   enzyme: CDP-diacylglycerol synthase, gene not recorded
   enzyme: phosphatidate cytidylyltransferase [Staphylococcus aureus], encoded by cdsA (SAV1261)
   enzyme: phosphatidate cytidylyltransferase [Homo sapiens], encoded by CDS1; located in membrane, endoplasmic reticulum
   enzyme: phosphatidate cytidylyltransferase [Homo sapiens], encoded by CDS2; located in mitochondrial inner membrane

Genes (11): plsX, gpsA, plsY, plsC, ATS2, SLC1, VTE5, cdsA, AT1G62430, CDS1, CDS2
